6-deoxy-6-sulfo-D-fructose 1-phosphate (cpd32891) in ModelSEED biochemistry

formula C6H10O11PS, charge -3, mass 321.172; SMILES O=P([O-])([O-])OCC1(O)O[C@H](CS(=O)(=O)[O-])[C@@H](O)[C@@H]1O; InChIKey IZVMCURFIBVEOJ-VRPWFDPXSA-K

Synonyms: 6-deoxy-1-O-phosphonato-6-sulfonato-D-fructofuranose; 6-deoxy-6-sulfo-D-fructose 1-phosphate(3-); 6-deoxy-6-sulfofructose 1-phosphate; 6-deoxy-6-sulfofructose 1-phosphate(3-); 6-deoxy-6-sulphofructose 1-phosphate

MetaCyc CPD-16502; ChEBI 77134

Formed in:
- ATP + 6-deoxy-6-sulfo-D-fructose <=> ADP + H+ + 6-deoxy-6-sulfo-D-fructose 1-phosphate (rxn41748, EC 2.7.1.184)
Consumed in:
- 6-deoxy-6-sulfo-D-fructose 1-phosphate <=> Glycerone-phosphate + 2-Hydroxy-3-oxopropane-1-sulfonate (rxn42916, EC 4.1.2.57)
- 6-deoxy-6-sulfo-D-fructose 1-phosphate <=> Glycerone-phosphate + (2S)-2-hydroxy-3-oxopropane 1-sulfonate (rxn51192)